Pathway figure: Catabolic pathway for pinoresinol, a model aromatic dimer with a BetaB linkage
Paper: Biochemical parallels between catabolic pathways for lignin-associated aromatic dimers. Joshua K. Michener, et al. Appl Environ Microbiol. 2026 Mar;92(3). PMC12997858, F4
Candidate Homo sapiens genes, from OCR of the figure and alias matching: DECR1, SGMS2, BRCA2, FANCD2, PSEN1, BAAT

Caption: Catabolic pathway for pinoresinol, a model aromatic dimer with a β-β linkage. Homologs of PinZ have been characterized in SYK-6, F199, and LY. The first reaction in pinoresinol catabolism in SG-MS2 has been characterized, with further characterization needed on the later reactions
